Reaction: H2O + 6-Phosphogluconate <-> Phosphate + Gluconate (SABIO-RK)

Bacillus subtilis: 5-amino-6-(5-phospho-D-ribitylamino)uracil phosphatase (EC 3.1.3.104), ycsE (P42962). Source: Catalysis of an Essential Step in Vitamin B2 Biosynthesis by a Consortium of Broad Spectrum Hydrolases (PMID 26316208).
  H2O + 6-Phosphogluconate => Gluconate + Phosphate; activated by Mg2+
Homo sapiens: N-acylneuraminate-9-phosphatase (EC 3.1.3.29), NANP (Q8TBE9). Source: Identification of the sequence encoding N-acetylneuraminate-9-phosphate phosphatase (PMID 16237198).
  6-Phosphogluconate + H2O => Phosphate + Gluconate; recombinant; pH 7.4, 37 °C; Vmax 4.65e-05 mol s^-1 g^-1, Km(6-Phosphogluconate) 0.0027 M, concentration(6-Phosphogluconate) 0 to 0.005 M, kcat/Km(6-Phosphogluconate) 1600 M^-1 s^-1
Solanum lycopersicum: acid phosphatase (EC 3.1.3.2), P83379. Source: Purification and characterization of two secreted purple acid phosphatase isozymes from phosphate-starved tomato (Lycopersicon esculentum) cell cultures (PMID 12473124).
  H2O + 6-Phosphogluconate => Phosphate + Gluconate; rate law Michaelis-Menten; pH 5.3, 40 °C; Vmax 0.00555 katal g^-1, specific enz. activity 4.167e-07 to 4.167e-06 katal l^-1, Vmax/Km(6-Phosphogluconate) 1.233 katal M^-1 g^-1, concentration(6-Phosphogluconate) 0 to 0.005 M, Km(6-Phosphogluconate) 0.0045 M